Osmoregulated periplasmic glucan (OPG) biosynthesis in Escherichia coli O127:H6 (strain E2348/69 / EPEC)

Class: Glycan metabolism

Member: Phosphoglycerol transferase I, gene mdoB (E2348C_4658), UniProt B7UQY8, EC 2.7.8.20
  a phosphatidylglycerol + a membrane-derived-oligosaccharide D-glucose = a 1,2-diacyl-sn-glycerol + a membrane-derived-oligosaccharide 6-(glycerophospho)-D-glucose.
  Location: Cell inner membrane; Multi-pass membrane protein
  Function: Transfers a phosphoglycerol residue from phosphatidylglycerol to the membrane-bound nascent glucan backbones.
  Evidence for the pathway: by sequence model
Member: Glucans biosynthesis protein C, gene mdoC (E2348C_1138), UniProt B7UP62, EC 2.1.-.-
  Location: Cell membrane; Multi-pass membrane protein
  Function: Necessary for the succinyl substitution of periplasmic glucans. Could catalyze the transfer of succinyl residues from the cytoplasmic side of the membrane to the nascent glucan backbones on the periplasmic side of the membrane.
  Evidence for the pathway: by sequence model
Member: Glucans biosynthesis protein D, gene mdoD (E2348C_1568), UniProt B7URH4
  Location: Periplasm
  Function: Probably involved in the control of the structural glucose backbone of osmoregulated periplasmic glucans (OPGs).
  Evidence for the pathway: by sequence model
Member: Glucans biosynthesis protein G, gene mdoG (E2348C_1139), UniProt B7UP63
  Location: Periplasm
  Function: Involved in the biosynthesis of osmoregulated periplasmic glucans (OPGs).
  Evidence for the pathway: by sequence model
